Caption: Expression of genes involved in lignin and cellulose biosynthesis in P. bournei seedlings under different R:FR light treatments. A Phenylpropanoid pathway. B Cellulose pathway. Enzymes are indicated in uppercase letters and metabolic products are shown in lowercase letters. Heat map of phenylpropanoid and cellulose pathway-related gene expression and values are presented as fold changes relative to controls. The four rows represent treatments exposed to R:FR at 9, 1.5, 0.8 and 0.2. Each line represents one gene enriched in the hub gene. The color gradient from yellow to dark blue indicates low to high relative gene expression. PAL, phenylalanine ammonia lyase; 4CL, 4-coumaroyl CoA ligase; CYP73A, cinnamate 4-hydroxylase; COMT, caffeic acid O-methyltransferase; CESA, Cellulose synthase; CCR, cinnamoyl CoA reductase; CAD,cinnamyl alcohol dehydrogenase
Paper: Integrated phenotype, endogenous hormones and transcriptome analysis revealed the mechanism of response of Phoebe bournei seedlings to shade signals. Honghao Huo, et al. BMC Genomics. 2026;27(NA). PMC13085452, F9
Pathway figure: Expression of genes involved in lignin and cellulose biosynthesis in P
